# ZYG11 cell cycle regulator family
Organism: Homo sapiens
Source: HGNC, mainclass

Members (3):
ZER1, ZYG11A, ZYG11B